Type: protein
Organism: Homo sapiens

Targets:
1. [this protein] down-regulates CDKN1B by binding. PMID 12042314
2. [this protein] down-regulates the activity of KCNK18 by binding. PMID 18397886

Regulator: YWHAH
Identifier: Q04917
Protein name: 14-3-3 protein eta